Go 6976
Bos taurus, Comparative Toxicogenomics Database, MeSH C081021

Interactions in context:
- Go 6976 inhibits the reaction [tert-Butylhydroperoxide results in increased activity of PLA2G4A protein] (PMID 16291515)
